Heme O biosynthesis in Stutzerimonas stutzeri (strain A1501) (Pseudomonas stutzeri)

Class: Porphyrin-containing compound metabolism

Sub-pathway: heme O from protoheme
Step 1 of 1: Protoheme IX farnesyltransferase, gene cyoE (PST_4171), UniProt A4VS42, EC 2.5.1.141
  heme b + (2E,6E)-farnesyl diphosphate + H2O = Fe(II)-heme o + diphosphate [RHEA:28070]
  Location: Cell inner membrane; Multi-pass membrane protein
  Evidence for the pathway: by sequence model
